Pathway: L-leucine biosynthesis
Organism: Solanum tuberosum (Potato)

Class: Amino-acid biosynthesis

Sub-pathway: L-leucine from 3-methyl-2-oxobutanoate
Step 3 of 4: 3-isopropylmalate dehydrogenase, chloroplastic, UniProt P29696, EC 1.1.1.85
  (2R,3S)-3-isopropylmalate + NAD(+) = 4-methyl-2-oxopentanoate + CO2 + NADH [RHEA:32271]
  Cofactors: Mg(2+), Mn(2+)
  Location: Plastid, chloroplast
  Function: Catalyzes the oxidation of 3-carboxy-2-hydroxy-4-methylpentanoate (3-isopropylmalate) to 3-carboxy-4-methyl-2-oxopentanoate. The product decarboxylates to 4-methyl-2 oxopentanoate.
